Curated chemical-gene interactions, Comparative Toxicogenomics Database
Organism: Homo sapiens

The compound results in increased expression of protein:
- BAD, BAX, CCNE1, CDK1, CDK2, PTEN (PMID 31726078)
- NFKB2, NOTCH1, RELA, RELB, TP53 (PMID 31307525)
- CASP3, CASP9 (PMID 23980369)

The compound results in increased expression of mRNA:
- BBC3, CDKN1A, CYP2C19, CYP2E1, EIF2AK3, ERN1, ID4, NFKB1, TNF, TRAF2 (PMID 32431164)
- CD38 (PMID 31307525)

The compound results in decreased expression of protein:
- CCNA2, CCNB1, EPHB4, MKI67, PIK3CA (PMID 31726078)
- BCL2, MCL1 (PMID 23980369)

The compound results in decreased phosphorylation of protein:
- AKT1, MAPK1, MAPK3, MTOR (PMID 31726078)

The compound results in decreased expression of mRNA:
- BAK1, BCL2 (PMID 32431164)
- CD34 (PMID 31307525)

The compound results in increased cleavage of protein:
- CASP3, CASP7, CASP9 (PMID 31726078)

The compound results in increased expression of protein alternative form:
- AHI1 (PMID 19379585)

The compound results in increased phosphorylation of protein:
- CHUK (PMID 31307525)

Interactions in context:
- Arsenic Trioxide promotes the reaction [the compound results in decreased expression of CD34 mRNA] (PMID 31307525)
- [Arsenic Trioxide co-treated with the compound] results in increased expression of CD38 mRNA (PMID 31307525)
- [Arsenic Trioxide co-treated with the compound] results in decreased expression of CD96 mRNA (PMID 31307525)
- Arsenic Trioxide inhibits the reaction [the compound results in increased phosphorylation of CHUK protein] (PMID 31307525)
- crenigacestat inhibits the reaction [the compound results in increased phosphorylation of CHUK protein] (PMID 31307525)
- benzyloxycarbonylleucyl-leucyl-leucine aldehyde inhibits the reaction [the compound results in decreased expression of EPHB4 protein] (PMID 31726078)
- Arsenic Trioxide inhibits the reaction [the compound results in increased expression of NFKB2 protein] (PMID 31307525)
- Arsenic Trioxide inhibits the reaction [the compound results in increased expression of NOTCH1 protein] (PMID 31307525)
- [Arsenic Trioxide co-treated with the compound] results in decreased expression of NOTCH2 protein (PMID 31307525)
- [Arsenic Trioxide co-treated with the compound] results in decreased expression of RELA protein (PMID 31307525)
- crenigacestat inhibits the reaction [the compound results in increased expression of RELA protein] (PMID 31307525)
- Arsenic Trioxide inhibits the reaction [the compound results in increased expression of RELB protein] (PMID 31307525)
- [Arsenic Trioxide co-treated with the compound] results in increased expression of TP53 protein (PMID 31307525)
- crenigacestat inhibits the reaction [the compound results in increased expression of TP53 protein] (PMID 31307525)

Effects on cell and tissue processes:
- [the compound co-treated with Arsenic Trioxide] results in decreased activation of protein kinase B activity, in Myeloid Progenitor Cells, Cell Line, Tumor (PMID 23980369)
- [Arsenic Trioxide co-treated with the compound] results in increased apoptotic process, in Bone Marrow, Erythroid Precursor Cells, Cell Line, Tumor (PMID 31307525)
- Arsenic Trioxide promotes the reaction [[the compound co-treated with FLT3LG protein co-treated with KITLG protein co-treated with IL3 protein co-treated with IL6 protein] results in increased apoptotic process], in Bone Marrow Cells, Tumor Cells, Cultured (PMID 31307525)
- Arsenic Trioxide promotes the reaction [the compound results in increased apoptotic process], in Myoblasts, Cell Line, Tumor (PMID 31307525)
- Arsenic Trioxide promotes the reaction [the compound results in increased apoptotic process], in Macrophages, Cell Line, Tumor (PMID 31307525)
- EPHB4 protein inhibits the reaction [the compound results in increased apoptotic process], in Colon, Cell Line, Tumor (PMID 31726078)
- [the compound co-treated with FLT3LG protein co-treated with KITLG protein co-treated with IL3 protein co-treated with IL6 protein] results in increased apoptotic process, in Bone Marrow Cells, Tumor Cells, Cultured (PMID 31307525)
- the compound results in increased apoptotic process, in Colon, Cell Line, Tumor (PMID 31726078)
- the compound results in increased apoptotic process, in Myoblasts, Cell Line, Tumor (PMID 31307525)
- the compound results in increased apoptotic process, in Macrophages, Cell Line, Tumor (PMID 31307525)
- the compound results in increased apoptotic process, in Bone Marrow, Erythroid Precursor Cells, Cell Line, Tumor (PMID 31307525)
- the compound results in increased apoptotic process, in Hep G2 Cells (PMID 32431164)
- the compound results in increased apoptotic process, in Hepatocytes, Cell Line, Tumor (PMID 32431164)
- the compound results in decreased cell growth, in Colon, Cell Line, Tumor (PMID 31726078)
- the compound results in decreased cell population proliferation, in HL-60 Cells (PMID 11776647)
- the compound results in decreased cell population proliferation, in Colon, Cell Line, Tumor (PMID 31726078)
- NVP-BHG712 promotes the reaction [the compound results in decreased cell population proliferation], in Colon, Cell Line, Tumor (PMID 31726078)
- [Arsenic Trioxide co-treated with the compound] results in decreased cellular metabolic process, in THP-1 Cells (PMID 31307525)
- [Arsenic Trioxide co-treated with the compound] results in decreased cellular metabolic process, in Erythrocytes, Cell Line, Tumor (PMID 31307525)
- [Arsenic Trioxide co-treated with the compound] results in decreased cellular metabolic process, in Spleen, Macrophages, Cell Line, Tumor (PMID 31307525)
- Arsenic Trioxide promotes the reaction [the compound results in decreased cellular metabolic process], in Myoblasts, Cell Line, Tumor (PMID 31307525)
- Arsenic Trioxide promotes the reaction [the compound results in decreased cellular metabolic process], in Macrophages, Cell Line, Tumor (PMID 31307525)
- Arsenic Trioxide promotes the reaction [the compound results in decreased cellular metabolic process], in Bone Marrow Cells, Tumor Cells, Cultured (PMID 31307525)
- the compound promotes the reaction [Arsenic Trioxide results in decreased cellular metabolic process], in Myoblasts, Cell Line, Tumor (PMID 31307525)
- the compound promotes the reaction [Arsenic Trioxide results in decreased cellular metabolic process], in Macrophages, Cell Line, Tumor (PMID 31307525)
- the compound promotes the reaction [Arsenic Trioxide results in decreased cellular metabolic process], in Bone Marrow Cells, Tumor Cells, Cultured (PMID 31307525)
- the compound results in decreased cellular metabolic process, in Colon, Cell Line, Tumor (PMID 31726078)
- the compound results in decreased cellular metabolic process, in Caco-2 Cells (PMID 31726078)
- the compound results in decreased cellular metabolic process, in Myoblasts, Cell Line, Tumor (PMID 31307525)
- the compound results in decreased cellular metabolic process, in Macrophages, Cell Line, Tumor (PMID 31307525)
- the compound results in decreased cellular metabolic process, in THP-1 Cells (PMID 31307525)
- the compound results in decreased cellular metabolic process, in Erythrocytes, Cell Line, Tumor (PMID 31307525)
- the compound results in decreased cellular metabolic process, in Bone Marrow Cells, Tumor Cells, Cultured (PMID 31307525)
- the compound results in decreased cellular metabolic process, in Hep G2 Cells (PMID 32431164)
- the compound results in decreased cellular metabolic process, in Hepatocytes, Cell Line, Tumor (PMID 32431164)
- Arsenic Trioxide promotes the reaction [[the compound affects mitotic cell cycle] which results in increased G0 to G1 transition], in Myoblasts, Cell Line, Tumor (PMID 31307525)
- [the compound affects mitotic cell cycle] which results in increased G0 to G1 transition, in Myoblasts, Cell Line, Tumor (PMID 31307525)
- [the compound affects mitotic cell cycle] which results in increased G0 to G1 transition, in Macrophages, Cell Line, Tumor (PMID 31307525)
- [[Arsenic Trioxide co-treated with the compound] affects mitotic cell cycle] which results in decreased G2/M transition of mitotic cell cycle, in Macrophages, Cell Line, Tumor (PMID 31307525)
- [the compound affects mitotic cell cycle process] which results in increased G2/M transition of mitotic cell cycle, in Hep G2 Cells (PMID 32431164)
- [the compound affects mitotic cell cycle process] which results in increased G2/M transition of mitotic cell cycle, in Hepatocytes, Cell Line, Tumor (PMID 32431164)
- [Arsenic Trioxide co-treated with the compound] affects mitotic cell cycle, in Macrophages, Cell Line, Tumor (PMID 31307525)
- the compound affects mitotic cell cycle, in Myoblasts, Cell Line, Tumor (PMID 31307525)
- the compound affects mitotic cell cycle, in Macrophages, Cell Line, Tumor (PMID 31307525)
- the compound affects mitotic cell cycle process, in Hep G2 Cells (PMID 32431164)
- the compound affects mitotic cell cycle process, in Hepatocytes, Cell Line, Tumor (PMID 32431164)
- [the compound affects mitotic cell cycle process] which results in decreased mitotic G1 phase, in Hep G2 Cells (PMID 32431164)
- [the compound affects mitotic cell cycle process] which results in decreased mitotic G1 phase, in Hepatocytes, Cell Line, Tumor (PMID 32431164)
- [the compound affects mitotic cell cycle process] which results in increased mitotic S phase, in Hep G2 Cells (PMID 32431164)
- [the compound results in increased negative regulation of mitotic cell cycle] which results in increased mitotic S phase, in Colon, Cell Line, Tumor (PMID 31726078)
- the compound results in increased necrotic cell death, in Hepatocytes, Cell Line, Tumor (PMID 32431164)
- the compound results in increased negative regulation of mitotic cell cycle, in Colon, Cell Line, Tumor (PMID 31726078)
- Arsenic Trioxide promotes the reaction [the compound results in decreased nucleus organization], in Myoblasts, Cell Line, Tumor (PMID 31307525)
- Arsenic Trioxide promotes the reaction [the compound results in decreased nucleus organization], in Macrophages, Cell Line, Tumor (PMID 31307525)
- the compound results in decreased nucleus organization, in Myoblasts, Cell Line, Tumor (PMID 31307525)
- the compound results in decreased nucleus organization, in Macrophages, Cell Line, Tumor (PMID 31307525)
- Arsenic Trioxide promotes the reaction [the compound results in increased positive regulation of apoptotic process], in Myeloid Progenitor Cells, Cell Line, Tumor (PMID 23980369)
- the compound promotes the reaction [Arsenic Trioxide results in increased positive regulation of apoptotic process], in Myeloid Progenitor Cells, Cell Line, Tumor (PMID 23980369)
- the compound results in increased positive regulation of apoptotic process, in Myeloid Progenitor Cells, Cell Line, Tumor (PMID 23980369)
- Arsenic Trioxide promotes the reaction [the compound results in decreased positive regulation of cell population proliferation], in Myeloid Progenitor Cells, Cell Line, Tumor (PMID 23980369)
- the compound promotes the reaction [Arsenic Trioxide results in decreased positive regulation of cell population proliferation], in Myeloid Progenitor Cells, Cell Line, Tumor (PMID 23980369)
- the compound results in decreased positive regulation of cell population proliferation, in Myeloid Progenitor Cells, Cell Line, Tumor (PMID 23980369)
- the compound affects regulation of mitochondrial membrane potential, in Colon, Cell Line, Tumor (PMID 31726078)

Compound: Homoharringtonine (MeSH D000077863)
